Reaction: 8 (S)-methylmalonyl-CoA (MNXM1107904) + 23 H(+) (MNXM1) + O-(S-hexadecanoylpantetheine-4'-phosphoryl)-L-serine residue (MNXM728537) + 15 NADPH (MNXM738702) = 8 CO2 (MNXM13) + a C40-hydroxyphthioceranyl-[(hydroxy)phthioceranic acid synthase] (MNXM167365) + 15 NADP(+) (MNXM5) + 8 CoA (MNXM727276) + 7 H2O (WATER)
Mass and charge balanced.

The same reaction in each source database:
- MetaCyc: a palmitoyl-[(hydroxy)phthioceranic acid synthase] + 8 (S)-methylmalonyl-CoA + 15 NADPH + 23 H+ => a C40-hydroxyphthioceranyl-[(hydroxy)phthioceranic acid synthase] + 8 coenzyme A + 8 CO2 + 15 NADP+ + 7 H2O
- ModelSEED: 15 NADPH + 23 H+ + 8 D-methylmalonyl-CoA + Palmitoyl-ACP = 7 H2O + 15 NADP + 8 CoA + 8 CO2 + C40-hydroxyphthioceranyl-PKS2

Names: phthioceranic/hydroxyphthioceranic acid synthase
EC numbers: 2.3.1.287 (phthioceranic/hydroxyphthioceranic acid synthase); 2.3.1.ct
Source identifiers: MetaCyc RXN-17324, ModelSEED rxn43705
MetaNetX MNXR120838
